Ortholog: Poxviridae envelope phospholipase F13
KEGG ortholog K25944
Symbol: F13L
EC: 3.1.1.-

Pathways:
  Virion - Orthopoxvirus (map03268)

Functional classification:
  KEGG Orthology (KO) > Brite Hierarchies > Viral protein families > Viral proteins
  Viral proteins > dsDNA viruses > Poxviridae

References:
  Hirt P et al. Localization and fine structure of a vaccinia virus gene encoding an envelope antigen. J Virol 58:757-64 (1986) PMID:3701927
  Baek SH et al. Lipase activities of p37, the major envelope protein of vaccinia virus. J Biol Chem 272:32042-9 (1997) PMID:9405398
